SARS coronavirus and innate immunity
Organism: Homo sapiens. WikiPathways WP4912.
Classified as: type I interferon signaling pathway; Coronavirus infectious disease; severe acute respiratory syndrome; viral infectious disease

SARS-CoV triggers the hosts innate immune system via the type I interferon system in dendritic cells and macrophages, which activate ISRE and IFN-b sentitive promoter elements.

How the pathway is wired (the order is not curated; it follows the arrows of the diagram):
1. IFN-alpha group (IFNA21, IFNA10, IFNA17, IFNA13, IFNA6, IFNA16, IFNA2, IFNA7, IFNA8, IFNA1, IFNA14, IFNA4, IFNA5) stimulates IFNAR2:TYK2:IFNAR1:JAK1 complex
2. IFNAR2:TYK2:IFNAR1:JAK1 complex stimulates STAT1:STAT2 complex
3. STAT1:STAT2 complex is converted to STAT1:STAT2:IRF9 complex (modified by IRF9)
4. STAT1:STAT2:IRF9 complex stimulates ISRE response element [nucleus]
5. IFN-beta (IFNB1) stimulates IFNAR2:TYK2:IFNAR1:JAK1 complex
6. S [vesicle] binds ACE2
7. S [vesicle] leads to [Endocytosis]
8. ACE2 leads to ACE2:S complex
9. [Endocytosis] stimulates DDX58 (RIGI)
10. [Endocytosis] stimulates IFIH1
11. IFIH1:DDX58 (RIGI) complex stimulates MAVS
12. MAVS stimulates IKBKE:TBK1:TRAF3 complex
13. S [vesicle] leads to vesicle
14. TICAM1 stimulates IRF3
15. IRF3 is converted to 2xIRF3 complex (catalysed by IKBKE:TBK1:TRAF3 complex)
16. 2xIRF3 complex stimulates IFN-beta response element [nucleus] (PMID 15681410)

Also drawn, without a connecting line: IRF3; TLR3 [vesicle]

Members (32): IFNA21, IFNA10, STAT1, STAT2, IRF9, IKBKE, TBK1, TRAF3, IFNA17, IFNA13, IFNA6, IFNA16, IFNAR2, IFNA2, IFNA7, IFIH1, TYK2, MAVS, IFNA8, IFNB1, IFNA1, IRF3, IFNA14, IFNA4, IFNAR1, TLR3, S, RIGI, ACE2, TICAM1, JAK1, IFNA5

Linked pathways: Endocytosis
Diagram labels: Legend; Phosphorylated protein; SARS virus protein (Spike); SARS virus (with RNA); Cell; Vesicle; Mitochondria; Nucleus; DNA
References:
- Frieman M et al. (2008) SARS coronavirus and innate immunity. Virus Res. PMID 17451827
- Spiegel M et al. (2005) Inhibition of Beta interferon induction by severe acute respiratory syndrome coronavirus suggests a two-step model for activation of interferon regulatory factor 3. J Virol. PMID 15681410